# Gdf7
Organism: Mus musculus
Protein name: Growth/differentiation factor 7

Ligands in cell-cell communication lists:
- A0A0G2JEU2: listed by OmniPath ligrecextra; inhibition
- A6H5Z6: listed by OmniPath ligrecextra; inhibition
- Grem1 (Gremlin-1): listed by OmniPath ligrecextra; inhibition
- Grem2 (Gremlin-2): listed by OmniPath ligrecextra; inhibition
- Lefty1 (Left-right determination factor 1): listed by OmniPath ligrecextra; inhibition
- Lefty2 (Left-right determination factor 2): listed by OmniPath ligrecextra; inhibition
- Nbl1 (Neuroblastoma suppressor of tumorigenicity 1): listed by OmniPath ligrecextra; inhibition
- Nog (Noggin): listed by OmniPath ligrecextra; inhibition